L-arginine biosynthesis in Burkholderia multivorans (strain ATCC 17616 / 249)

Class: Amino-acid biosynthesis

Sub-pathway: L-arginine from L-ornithine and carbamoyl phosphate
Step 2 of 3: Argininosuccinate synthase, gene argG (Bmul_5014), UniProt P59608, EC 6.3.4.5
  L-citrulline + L-aspartate + ATP = 2-(N(omega)-L-arginino)succinate + AMP + diphosphate + H(+) [RHEA:10932]
  Location: Cytoplasm
Step 3 of 3: Argininosuccinate lyase, gene argH (Bmul_0865), UniProt P59615, EC 4.3.2.1
  2-(N(omega)-L-arginino)succinate = fumarate + L-arginine [RHEA:24020]
  Location: Cytoplasm
  Evidence for the pathway: by sequence model
